MNXR167031: reaction in the MetaNetX namespace

Reaction: PMF (MNXM01) [side 1] + fusidate (MNXM1106689) [side 2] = PMF (MNXM01) [side 2] + fusidate (MNXM1106689) [side 1]
Mass and charge balanced. Transport between compartments.
Compounds:
- PMF (MNXM01; mnx:PMF), H, charge 1, SMILES [H+]
- fusidate (MNXM1106689; chebi:71321), C31H47O6, charge -1, SMILES CC(=O)O[C@H]1C[C@@]2(C)[C@@H](C[C@@H](O)[C@H]3[C@@]4(C)CC[C@@H](O)[C@@H](C)[C@@H]4CC[C@@]32C)/C1=C(\CCC=C(C)C)C(=O)[O-]

The same reaction in each source database:
- Rhea 35099: fusidate(in) + H(+)(out) = fusidate(out) + H(+)(in)
